Type: protein
Organism: Homo sapiens

Targets:
[this protein] up-regulates Differentiation (phenotype) (indirect). PMID 19334039
[this protein] down-regulates the activity of IKK-complex (complex) by binding. PMID 22021368
[this protein] is a component of Core Binding Factor complex (complex). PMID 12495904
[this protein] is a component of ELF4/[this protein] (complex). PMID 10207087
[this protein] increases the expression of BAALC by transcriptional regulation (indirect). PMID 22493267
[this protein] increases the expression of BCR-ABL (fusion protein) by transcriptional regulation. PMID 34902205
[this protein] increases the expression of CCL3 by transcriptional regulation. PMID 12771199
[this protein] increases the expression of CDKN2A by transcriptional regulation (indirect). PMID 12091906
[this protein] increases the expression of ELANE by transcriptional regulation (indirect). PMID 14594802
[this protein] increases the expression of GP1BA by transcriptional regulation (indirect). PMID 17725493
[this protein] up-regulates the quantity of HHEX by transcriptional regulation. PMID 28213513
[this protein] increases the expression of ITGA2B by transcriptional regulation (indirect). PMID 17725493
[this protein] increases the expression of KIT by transcriptional regulation (indirect). PMID 30500954
[this protein] increases the expression of MECOM by transcriptional regulation (indirect). PMID 22689058
[this protein] increases the expression of SPI1 by transcriptional regulation (indirect). PMID 23817177
[this protein] increases the expression of hsa-mir-223 (microRNA) by transcriptional regulation (indirect). PMID 25092144
[this protein] increases the expression of miR-155 (microRNA) by transcriptional regulation (indirect). PMID 26910834
[this protein] represses the expression of ANKRD26 by transcriptional regulation. PMID 24430186
[this protein] represses the expression of MYC by transcriptional regulation. PMID 29958106

Regulator: RUNX1
Identifier: Q01196
Protein name: Runt-related transcription factor 1